MNXR205113: reaction in the MetaNetX namespace

Reaction: (11Z,14Z,17Z)-eicosatrienoyl-CoA (MNXM1363913) + sn-glycerol 3-phosphate (MNXM66) = 1-Acylglycerol-3P-11,14,17-Eico (MNXM1560483) + CoA (MNXM727276)
Mass and charge balanced.
Compounds:
- (11Z,14Z,17Z)-eicosatrienoyl-CoA (MNXM1363913; chebi:74328), C41H64N7O17P3S, charge -4, SMILES CC/C=C\C/C=C\C/C=C\CCCCCCCCCC(=O)SCCNC(=O)CCNC(=O)[C@H](O)C(C)(C)COP(=O)([O-])OP(=O)([O-])OC[C@H]1O[C@@H](N2C=NC3=C2N=CN=C3N)[C@H](O)[C@@H]1OP(=O)([O-])[O-]
- sn-glycerol 3-phosphate (MNXM66; chebi:57597), C3H7O6P, charge -2, SMILES O=P([O-])([O-])OC[C@H](O)CO
- 1-Acylglycerol-3P-11,14,17-Eico (MNXM1560483; vmhM:M00439), C23H39O7P, charge -2, SMILES CCC=CCC=CCC=CCCCCCCCCCC(=O)OC[C@H](O)COP(=O)([O-])[O-]
- CoA (MNXM727276; chebi:57287), C21H32N7O16P3S, charge -4, SMILES CC(C)(COP(=O)([O-])OP(=O)([O-])OC[C@H]1O[C@@H](N2C=NC3=C2N=CN=C3N)[C@H](O)[C@@H]1OP(=O)([O-])[O-])[C@@H](O)C(=O)NCCC(=O)NCCS

The same reaction in each source database:
- VMH HMR_0530: Glycerol 3-phosphate + 11Z,14Z,17Z-Eicosatrienoyl Coenzyme A => Coenzyme A + 1-Acylglycerol-3P-11,14,17-Eico
